Reaction: 1,2-Diacyl-sn-glycerol(16:1(9Z)/16:0) + CDP-choline = Phosphatidylcholine(16:1(9Z)/16:0) + CMP
Not balanced or not checked.
Compounds:
- 1,2-Diacyl-sn-glycerol(16:1(9Z)/16:0) (MNXM1091520; biggM:12dgr1619Z160)
- CDP-choline (MNXM1103046; chebi:58779), C14H25N4O11P2, charge -1, SMILES C[N+](C)(C)CCOP(=O)([O-])OP(=O)([O-])OC[C@H]1O[C@@H](N2C=CC(N)=NC2=O)[C@H](O)[C@@H]1O
- Phosphatidylcholine(16:1(9Z)/16:0) (MNXM1093734; biggM:pc1619Z160)
- CMP (MNXM1103302; chebi:60377), C9H12N3O8P, charge -2, SMILES NC1=NC(=O)N([C@@H]2O[C@H](COP(=O)([O-])[O-])[C@@H](O)[C@H]2O)C=C1

The same reaction in each source database:
- BiGG: CMP C9H12N3O8P + H+ + Phosphatidylcholine(16:1(9Z)/16:0) = CDPcholine C14H25N4O11P2 + 1,2-Diacyl-sn-glycerol(16:1(9Z)/16:0)

Names: CDP-choline: diacylglycerol choline phosphotransferase (16:1(9Z)/16:0)

Source identifiers: BiGG CHOPT_HDE_PALM_c
MetaNetX MNXR155256
